(2Z,6E,10E,14E)-geranylfarnesol = 18-episcalar-17(25)-en-19-ol
Rhea reaction RHEA:66472

Left side:
- (2Z,6E,10E,14E)-geranylfarnesol: CHEBI:167139; formula C25H42O, charge 0; SMILES CC(C)=CCC/C(C)=C/CC/C(C)=C/CC/C(C)=C/CC/C(C)=C\CO
Right side:
- 18-episcalar-17(25)-en-19-ol: CHEBI:167125; formula C25H42O, charge 0; SMILES C=C1CC[C@@H]2[C@](C)(CCC3[C@@]4(C)CCCC(C)(C)C4CC[C@]32C)[C@@H]1CO
Reaction SMILES (left to right): CC(C)=CCC/C(C)=C/CC/C(C)=C/CC/C(C)=C/CC/C(C)=C\CO>>[H][C@@]12CCC(=C)[C@@H](CO)[C@@]1(C)CCC1[C@@]3(C)CCCC(C)(C)C3CC[C@]12C
Status: approved, chemically balanced.
Cross-references: MetaCyc RXN-15760

Literature: PMID:24200803
